# ATP:agmatine N4-phosphotransferase
KEGG reaction R01417

Equation:
ATP + Agmatine <=> ADP + Phosphoagmatine

Compounds:
- ATP (C00002, C10H16N5O13P3)
- ADP (C00008, C10H15N5O10P2)
- Agmatine (C00179, C5H14N4)
- Phosphoagmatine (C02726, C5H15N4O3P)

Substrate-product pairs:
- ATP / ADP (RC00002)
- Agmatine / Phosphoagmatine (RC00203)

Enzymes:
- agmatine kinase (EC 2.7.3.10)

Cross-references:
- RHEA: 15956
